HDAC2: innate immunity interactions
Curated in InnateDB. Organism: Homo sapiens.

- BCL11B physically interacts with HDAC2 (physical interaction). coimmunoprecipitation, T cell, T-lymphocyte cell line, PMID 16091750; pull down, PMID 16091750
- CIITA interacts with HDAC2 (physical association; CIITA dna). chromatin immunoprecipitation assay, dendritic cell, monocyte-derived dendritic cell, PMID 21216962
- COL1A2 interacts with HDAC2 (transcriptional regulation; COL1A2 dna). affinity chromatography technology, embryonic kidney cell line, PMID 19465385; chromatin immunoprecipitation assays, embryonic kidney cell line, PMID 19465385
- Complex of 3 interactors (physical association). anti bait coimmunoprecipitation, monocyte, histiocytic lymphoma cell, PMID 14512427
- EED interacts with HDAC2 (physical association). affinity chromatography technology, PMID 10581039; anti bait coimmunoprecipitation, epithelial cell, prostate gland, PMID 24457600; affinity chromatography technology, PMID 24457600
- EGR1 interacts with HDAC2 (physical association; HDAC2 dna). chromatin immunoprecipitation array, monocyte, peripheral blood, PMID 19374776
- HDAC2 interacts with FOS (physical association). chromatin immunoprecipitation assay, epithelial cell, embryonic kidney cell line, PMID 25574600
- HDAC2 interacts with IL8 (physical association; IL8 dna). chromatin immunoprecipitation assay, astrocyte, astrocytoma cell line, PMID 27913583
- HDAC2 interacts with Stat3 (physical association). pull down, epithelial cell, embryonic kidney cell line, PMID 24013128
- HDAC2 physically interacts with MBD3L2 (physical interaction). gst pull down, kidney cell line, PMID 15701600; pull down, PMID 15701600
- HDAC2 physically interacts with TAB2 (physical interaction). gst pull down, PMID 12150997
- MECOM interacts with HDAC2 (physical association). anti bait coimmunoprecipitation, epithelial cell, ovary adenocarcinoma cell line, PMID 23858473
- MORF4L1 physically interacts with HDAC2 (physical interaction). anti tag coimmunoprecipitation, embryonic kidney cell line, PMID 14966270
- MS4A2 interacts with HDAC2 (physical association; MS4A2 dna). chromatin immunoprecipitation assay, mast cell, leukemia cell line, PMID 16982898
- MTA1 physically interacts with HDAC2 (physical interaction; HDAC2 as enzyme). anti tag coimmunoprecipitation, epithelial cell, connective tissue, PMID 12431981; pull down, PMID 11146623
- NFKBIA physically interacts with HDAC2 (physical interaction). anti tag coimmunoprecipitation, kidney cell line, PMID 15536134
- RFXANK interacts with HDAC2 (physical association). anti tag coimmunoprecipitation, embryonic kidney cell line, PMID 19465385
- RNF2 interacts with HDAC2 (physical association). anti bait coimmunoprecipitation, epithelial cell, prostate gland, PMID 24457600; affinity chromatography technology, PMID 24457600
- TAGLN interacts with HDAC2 (physical association; TAGLN dna). chromatin immunoprecipitation assays, embryonic kidney cell line, PMID 19465385
- ZNF219 interacts with HDAC2 (physical association). anti tag coimmunoprecipitation, epithelial cell, embryonic kidney cell line, PMID 26186194